Pathway: XMP biosynthesis via de novo pathway
Organism: Bos taurus (Bovine)

Class: Purine metabolism

Sub-pathway: XMP from IMP
Step 1 of 1: Inosine-5'-monophosphate dehydrogenase 1, gene IMPDH1, UniProt A0JNA3, EC 1.1.1.205
  IMP + NAD(+) + H2O = XMP + NADH + H(+) [RHEA:11708]
  Cofactors: K(+)
  Regulation: Mycophenolic acid (MPA) is a non-competitive inhibitor that prevents formation of the closed enzyme conformation by binding to the same site as the amobile flap. In contrast, mizoribine monophosphate (MZP) is a competitive inhibitor that induces the closed conformation. MPA is a potent inhibitor of mammalian IMPDHs but a poor inhibitor of the bacterial enzymes. MZP is a more potent inhibitor of bacterial IMPDH.
  Location: Cytoplasm. Nucleus
  Function: Catalyzes the conversion of inosine 5'-phosphate (IMP) to xanthosine 5'-phosphate (XMP), the first committed and rate-limiting step in the de novo synthesis of guanine nucleotides, and therefore plays an important role in the regulation of cell growth. Could also have a single-stranded nucleic acid-binding activity and could play a role in RNA and/or DNA metabolism. It may also have a role in the development of malignancy and the growth progression of some tumors.
  Evidence for the pathway: by sequence model
Step 1 of 1: Inosine-5'-monophosphate dehydrogenase 2, gene IMPDH2, UniProt Q3SWY3, EC 1.1.1.205
  IMP + NAD(+) + H2O = XMP + NADH + H(+) [RHEA:11708]
  Cofactors: K(+)
  Regulation: Mycophenolic acid (MPA) is a non-competitive inhibitor that prevents formation of the closed enzyme conformation by binding to the same site as the amobile flap. In contrast, mizoribine monophosphate (MZP) is a competitive inhibitor that induces the closed conformation. MPA is a potent inhibitor of mammalian IMPDHs but a poor inhibitor of the bacterial enzymes. MZP is a more potent inhibitor of bacterial IMPDH.
  Location: Cytoplasm. Nucleus. Cytoplasm, cytosol
  Function: Catalyzes the conversion of inosine 5'-phosphate (IMP) to xanthosine 5'-phosphate (XMP), the first committed and rate-limiting step in the de novo synthesis of guanine nucleotides, and therefore plays an important role in the regulation of cell growth. Could also have a single-stranded nucleic acid-binding activity and could play a role in RNA and/or DNA metabolism. It may also have a role in the development of malignancy and the growth progression of some tumors.
  Evidence for the pathway: by similarity
